Variant: BMPR1A mutation
KEGG variant 657v1, Homo sapiens
Type: Loss of function
Gene: BMPR1A  bone morphogenetic protein receptor type-1A isoform 3 precursor

Variations:
mutations; OmimVar: 601299

Networks:
TGFB signaling (nt06507)

Diseases:
Juvenile polyposis syndrome (H01023)
Hereditary mixed polyposis syndrome (H01024)

References:
Cichy W et al. Juvenile polyposis syndrome. Arch Med Sci 10:570-7 (2014) doi:10.5114/aoms.2014.43750
